water channel activity enabled by aqp10a and aqp10b Drer
GO-CAM causal activity model. Organism: Danio rerio.
Gene products: aqp10a, aqp10b

Activities:
1. water channel activity, enabled by aqp10a [PMID 38039384]
2. water channel activity, enabled by aqp10b [PMID 38039384]
3. glycerol channel activity, enabled by aqp10a [PMID 38039384]
4. glycerol channel activity, enabled by aqp10b [PMID 38039384]
5. urea channel activity, enabled by aqp10a [PMID 38039384]
6. borate channel activity, enabled by aqp10a [PMID 38039384]